Caption: In deregulated MTHFR mutant cells, SAM cycles in futile salvage pathways wherein both methionine and adenine are continuously utilized and recycled. A schematic for the metabolism of SAM in budding yeast. Major catabolism of SAM to SAH occurs by methylation of PE to PC, or SAM may also be consumed for the production of spermidine, spermine, and methylthioadenosine (MTA) via polyamine synthesis, the latter then enters a futile methionine salvage pathway producing adenine as a side-product. Relative intracellular levels of the two phospholipids intermediates involved in PE methylation and polyamines (spermidine and spermine) estimated from yeast transformants of MET13_WT or MET13_R357A in met13Δmet15Δ (ABC2613) that were grown overnight in minimal medium with amino acid supplements and GSH. These transformants were then reinoculated at 0.15 A600 in fresh SD medium without any sulfur source. Methionine was added to the transformants after 3 h of secondary inoculation, and the samples were collected in triplicate at 1.0 OD. The graph here corresponds to the representative data set plotted using the average of three biological replicates and three technical replicates of each of these biological replicates along with ± S.D. values. Error bars indicate S.D. (n = 3). *, p < 0.05; **, p < 0.01; ***, p < 0.001; NS, not significant.
Paper: Allosteric inhibition of MTHFR prevents futile SAM cycling and maintains nucleotide pools in one-carbon metabolism. Muskan Bhatia, et al. J Biol Chem. 2020 Nov 20;295(47):16037-16057. PMC7681022, F9
Pathway figure: Allosteric inhibition of MTHFR prevents futile SAM cycling and maintains nucleotide pools in one-carbon metabolism
